Type: synthetic organic

Targets:
- CB1 receptor [Cnr1] (allosteric modulator, positive; pEC50 6.9; mouse; PMID 26052038)
- CB1 receptor [Cnr1] (allosteric modulator, positive; pEC50 6.3; mouse; PMID 26052038)

Ligand: ZCZ011